Overlap between signal transduction pathways contributing to LMNA laminopathies
Organism: Homo sapiens. WikiPathways WP4879.
Classified as: progeria; familial partial lipodystrophy; cardiomyopathy; disease pathway; Emery-Dreifuss muscular dystrophy

Laminopathies resulting form a range of LMNA mutations result in a range of tissue specific phenotypes. These rare diseases may be attributed to a symptomatic overlap characterized by the convergence of lamin A downstream signaling pathways. Lamin A is expressed in differentiating cells and thus this pathway highlights the major molecular signaling pathways misregulated during hMSC differentiation due to varying LMNA mutations.

Steps of the pathway (the order is not curated; it follows the arrows of the diagram):
1. Muscle fibers [nucleus] is converted to Dilated cardiomyopathy [nucleus] (with Sacromeres [nucleus])
2. (MAOB, MAOA) is converted to ROS
3. ROS stimulates [Oxidative damage]
4. [Oxidative damage] is converted to Contractile impairment Myofiber defects Cell death
5. [Oxidative damage] is converted to Preadipocyte senescence
6. LMNA -> CaaX group (Prelamin-A (LMNA)) (transcription/translation)
7. CaaX group (Prelamin-A (LMNA)) is converted to CaaX group (Prelamin-A (LMNA)) (catalysed by Farnesyltransferase (FNTA))
8. CaaX group (Prelamin-A (LMNA)) is converted to (C, Prelamin-A (LMNA)) (catalysed by ZMPSTE24; this step cleaves aaX)
9. (C, Prelamin-A (LMNA)) is converted to (Prelamin-A (LMNA), C) (catalysed by Isoprenylcysteine carboxyl methyltransferase (ICMT))
10. (Prelamin-A (LMNA), C) is converted to Lamin A (LMNA) [nucleus] + Prelamin A (LMNA) + Truncated prelamin-A (LMNA) (catalysed by ZMPSTE24; this step cleaves 15 amino acids (C))
11. Lamin A (LMNA) [nucleus] is converted to NUCLEAR LAMINA (Lamin A (LMNA)) + Lamin A (LMNA) [nucleus]
12. NUCLEAR LAMINA (Lamin A (LMNA)) binds LINC complex [nucleus]
13. LINC complex [nucleus] binds Actin (ACTB) [nucleus] (lamin A binds to G actin; PMID 23644458)
14. Actin (ACTB) [nucleus] leads to Rho mediated actin polymerization (dashed line)
15. Rho mediated actin polymerization is converted to Decreased nuclear stability / abnormal morphology / impaired mechanotransduction/ decreased cytoskeletal stiffness (catalysed by Cell stimulation; dashed line)
16. Decreased nuclear stability / abnormal morphology / impaired mechanotransduction/ decreased cytoskeletal stiffness inhibits [Canonical NF-KB pathway]
17. [Canonical NF-KB pathway] is converted to [Apoptosis] (PMID 22103516)
18. Null mutations inhibits ZMPSTE24
19. CTNNB1 is converted to CTNNB1 (catalysed by GSK3B)
20. CTNNB1 is converted to Lamin A (LMNA) [nucleus]
21. CTNNB1 is converted to CTNNB1
22. CTNNB1 is converted to 26S proteasome degradation
23. Lamin A (LMNA) [nucleus] is converted to Lamin A intranuclear foci [nucleus]
24. Lamin A (LMNA) [nucleus] binds CTNNB1 [nucleus]
25. CTNNB1 [nucleus] binds LEF1:TCF7:CTNNB1 complex
26. LEF1:TCF7:CTNNB1 complex stimulates Wnt target genes (WNT7B, WNT10B)
27. Wnt target genes (WNT7B, WNT10B) stimulates RUNX2 [nucleus] (dashed line)
28. Wnt target genes (WNT7B, WNT10B) stimulates Myogenic differentiation
29. Wnt target genes (WNT7B, WNT10B) inhibits PPARG [nucleus] (this step inhibits CEBPA [nucleus])
30. RUNX2 [nucleus] is converted to Osteogenic genes [nucleus] (modified by Lamin A (LMNA) [nucleus])
31. Osteogenic genes [nucleus] is converted to Skeletal dysplasia / increased fatty deposits in bone marrow (dashed line)
32. PPARG [nucleus] inhibits LEF1:TCF7:CTNNB1 complex
33. PPARG [nucleus] leads to CEBPA [nucleus] (stimulated by Lamin A (LMNA) [nucleus]; catalysed by (CEBPD, CEBPB); this step -> Adipocyte genes [nucleus] (transcription/translation))
34. CEBPA [nucleus] leads to PPARG [nucleus]
35. Prelamin A (LMNA) is converted to Overexpression of proteins involved in oxidative metabolism [mitochondria] (this step stimulates (MAOB, MAOA); dashed line)
36. Prelamin A (LMNA) is converted to NUCLEAR LAMINA (Lamin A (LMNA))
37. Overexpression of proteins involved in oxidative metabolism [mitochondria] is converted to ROS
38. Truncated prelamin-A (LMNA) is converted to Restrictive dermopathy (dashed line)
39. mechanical force is converted to Cytoskeleton
40. Cytoskeleton binds LINC complex [nucleus] + Decreased nuclear stability / abnormal morphology / impaired mechanotransduction/ decreased cytoskeletal stiffness
41. Progerin (LMNA) is converted to [Hutchinson-Gilford progeria syndrome]
42. Progerin (LMNA) stimulates (TLE1, HES1, HES5)
43. Progerin (LMNA) stimulates RUNX2 [nucleus] (causes a decrease in RUNX2 expression = decrease in osteogenic gene expression)
44. Progerin (LMNA) stimulates SPP1 (dashed line)
45. (TLE1, HES1, HES5) stimulates [Notch signaling] (dashed line)
46. [Notch signaling] stimulates (GSK3B, CSNK1A1, CTNNB1, CSNK1A1L, APC, AXIN1)
47. [Notch signaling] is converted to NOTCH1
48. [Notch signaling] leads to NOTCH NICD (NOTCH1):Emerin (EMD) complex
49. NOTCH1 inhibits LEF1:TCF7:CTNNB1 complex
50. NOTCH NICD (NOTCH1):Emerin (EMD) complex inhibits Notch target genes [nucleus]
51. SPP1 stimulates RUNX2 [nucleus]
52. SPP1 inhibits (CEBPD, CEBPB)
53. Lamin A (LMNA) [nucleus] binds MAN1 (LEMD3) [nucleus]
54. MAN1 (LEMD3) [nucleus] is converted to MAN1 (LEMD3) [endoplasmic reticulum]
55. Emerin (EMD) [nucleus] modifies Actin (ACTB) [nucleus] (Emerin binds to F-actin --> stabilisation --> modifies actin polymerisation as less stability when emerin is mislocalised --> less to bind to f-actin - impaired polymerisation = impaired MLK1 nuclear translocation; PMID 16115815)
56. Emerin (EMD) [nucleus] stimulates Lamin A (LMNA) [nucleus]
57. Emerin (EMD) [nucleus] binds CTNNB1 [nucleus] + CTNNB1 (PMID 16858403)
58. Emerin (EMD) [nucleus] inhibits LEF1:TCF7:CTNNB1 complex
59. Emerin (EMD) [nucleus] leads to Emerin (EMD)
60. Emerin (EMD) [nucleus] stimulates PPARG [nucleus] (dashed line)
61. (SMAD3, SMAD2, MAN1 (LEMD3)) inhibits [TGFB signaling]
62. [TGFB signaling] stimulates (BMP2, TGFB1)
63. [TGFB signaling] stimulates TGFB2 (this step stimulates Myostatin (MSTN))
64. (BMP2, TGFB1) stimulates JUNB (inhibited by NOTCH1)
65. JUNB stimulates RUNX2 [nucleus]
66. TGFB2 stimulates Akt/mTOR signaling
67. TGFB2 leads to Tissue fibrosis in straited muscle (dashed line)
68. Akt/mTOR signaling inhibits Myogenic differentiation
69. Tissue fibrosis in straited muscle leads to [Arrhythmogenic right ventricular cardiomyopathy/ dilated cardiomyopathy]
70. Adipogenic stimuli e.g. glutocorticoids inhibits [Wnt signaling] (dashed line)
71. Adipogenic stimuli e.g. glutocorticoids stimulates (CEBPD, CEBPB) (catalysed by NOTCH1; dashed line)
72. [Wnt signaling] inhibits (GSK3B, CSNK1A1, CTNNB1, CSNK1A1L, APC, AXIN1) (PMID 15165456, 23016862)
73. Myostatin (MSTN) inhibits Myogenic differentiation
74. Lamin A (LMNA) [nucleus] binds Emerin (EMD) [nucleus]
75. Lamin A (LMNA) [nucleus] stimulates [MAPK/ERK signaling] [nucleus]
76. Emerin (EMD) [nucleus] binds Emerin (EMD) [nucleus]
77. Adipocyte genes [nucleus] is converted to Impaired expansion/ differentiation of WAT (catalysed by AGO2:TARBP2:DICER1:MIR33B complex; dashed line)
78. Impaired expansion/ differentiation of WAT is converted to Dunnigan-type familial partial lipodystrophy (dashed line)
79. HDAC1:RB1 complex binds LAP2A (TMPO):Lamin A (LMNA):Emerin (EMD) complex
80. HDAC1:RB1 complex inhibits Rb proteasomal degradation [nucleus]
81. HDAC1 [nucleus] is converted to HDAC1 [nucleus]
82. MYOD1:HDAC1 complex inhibits Myogenic differentiation targets [nucleus]
83. MYOD1 [nucleus] binds MYOD1 [nucleus]
84. MYOD1 [nucleus] is converted to MYOD1 [nucleus]
85. MYOD1 [nucleus] stimulates Myogenic differentiation targets [nucleus]
86. RB1:E2F1:HDAC1 complex inhibits S phase proteins Apoptosis [nucleus]
87. CREBBP [nucleus] catalyses Histones [nucleus]
88. Histones [nucleus] cleaves Histones [nucleus] (catalysed by NAP1L1 [nucleus])
89. E2F1:P/CAF (KAT2B) complex stimulates S phase proteins Apoptosis [nucleus]
90. E2F1 [nucleus] leads to E2F1 [nucleus]
91. E2F1 [nucleus] is converted to Ubiquitin-mediated proteasome degradation [nucleus]
92. E2F1 [nucleus] is converted to E2F1 [nucleus]
93. RB1 [nucleus] is converted to RB1 [nucleus] (catalysed by CDK4 [nucleus])
94. RB1 [nucleus] binds RB1 [nucleus] (catalysed by P21 (CDKN1A) [nucleus])
95. PPARG [nucleus] -> PPARG [nucleus] (transcription/translation) (inhibited by (SREBP1c (SREBF1), Prelamin-A (LMNA)))
96. Myogenic differentiation targets; Histones leads to Cell cycle Biochemical block / Apoptosis [nucleus]
97. Cell cycle Biochemical block / Apoptosis [nucleus] leads to Impaired myoblast differentiation / myofiber degeneration
98. Impaired myoblast differentiation / myofiber degeneration leads to [Emery-Dreifuss muscular dystrophy]
99. MIRLET7B [nucleus] stimulates HMGA2 [nucleus]
100. MIRLET7B [nucleus] is converted to Terminal differentiation [nucleus] (dashed line)
101. MIR33B is converted to AGO2:TARBP2:DICER1:MIR33B complex
102. AGO2:TARBP2:DICER1:MIR33B complex stimulates CEBPA [nucleus]
103. AGO2:TARBP2:DICER1:MIR33B complex stimulates PPARG [nucleus]
104. AGO2:TARBP2:DICER1:MIR33B complex stimulates HMGA2 (downregulated in the presence of MIR33B)
105. HMGA2 is converted to Clonal expansion [nucleus]
106. [SREBP Signaling] is converted to (MIR33B, SREBP1c (SREBF1))
107. (MIR33B, SREBP1c (SREBF1)) is converted to (SREBP1c (SREBF1), Prelamin-A (LMNA))
108. Lamin A (LMNA) [nucleus] stimulates [TGFB signaling] (PMID 16115815)
109. [TGFB signaling] stimulates [MAPK/ERK signaling]
110. [TGFB signaling] stimulates [PI3K-AKT-mTOR signaling]
111. [MAPK/ERK signaling] stimulates [PI3K-AKT-mTOR signaling]
112. [PI3K-AKT-mTOR signaling] is converted to Lamin A (LMNA) [nucleus]
113. [PI3K-AKT-mTOR signaling] is converted to (Osteoprotegerin (TNFRSF11B), Cathepsin K (CTSK))
114. (Osteoprotegerin (TNFRSF11B), Cathepsin K (CTSK)) leads to Increased osteoclastogenesis / osteoblast differentiation / ex matrix remodeling
115. Increased osteoclastogenesis / osteoblast differentiation / ex matrix remodeling is converted to Mandibuloacral dysplasia A

Also drawn, without a connecting line: TCF7L1 [nucleus]; TCF7L2 [nucleus]

Gene products (57): CREBBP, KAT2B, LMNA, SMAD3, MSTN, WNT7B, CDKN1A, MIRLET7B, JUNB, SMAD2, NOTCH1, BMP2, TGFB1, LEMD3, GSK3B, CSNK1A1, CTNNB1, CSNK1A1L, APC, AXIN1, LEF1, TCF7, TCF7L2, TCF7L1, ZMPSTE24, ICMT, FNTA, SREBF1, MIR33B, HMGA2, TLE1, HES1, HES5, EMD, WNT10B, PPARG, CEBPA, CEBPD, CEBPB, AGO2, TARBP2, DICER1, MYOD1, TNFRSF11B, MAOB, NAP1L1, RB1, CTSK, TGFB2, MAOA, CDK4, HDAC1, ACTB, RUNX2, TMPO, SPP1, E2F1

Small molecules: C (CHEBI:17376)

Linked pathways: Wnt signaling; SREBP Signaling; Hutchinson-Gilford progeria syndrome; Notch signaling; PI3K-AKT-mTOR signaling; Emery-Dreifuss muscular dystrophy; Oxidative damage; MAPK/ERK signaling; Arrhythmogenic right ventricular cardiomyopathy/ dilated cardiomyopathy; Canonical NF-KB pathway; Apoptosis; TGFB signaling
Diagram labels: Legend; Farnesyl group; CH3; Phosphate; Human MSC; Ubiquitin; Acetyl group; Process with unknown interacting molecules; Laminopathic signaling; Osteoblast progenitor; Mis-localization to the ER; Altered lamin A Akt mediated phosphorylation / degradation; Increased stimulation of the + feedback mechanism in ZMPSTE -/- cells; Adipocyte progenitor; Myocyte progenitor; Cardiomyocyte; G1 Phase; RISC complex; Terminal differentiation; + feedback; Proliferation; S phase; G1/ S phase transition; Co-localisation
Notes on components:
- CREBBP: involved in the acetylation of MYOD1, enabling it to activate myogenic differentiation targets
- CREBBP: acetylates histones
- MIRLET7B: targets HMGA2, decreasing it --> high amounts in mature adipocytes
- LMNA: Single point mutations = AD-EMD
- MIR33B: intronic microRNA located within the genes encoding SREBP are transcribed in concert with their host genes and function alongside them to regulate cholesterol/FA and glucose metabolism
- MIR33B: MIR33b is highly induced upon differentiation of human preadipocytes + SREBP1
- MIR33B: inhibition of MiR-33b enhances lipid droplet accumilation + its overexpression impaired preadipocyte proliferation + PPARG activation --> may be mediated by targeting HMGA2/CDK6+ others
- MIR33B: overexpression of miR-33b causes reduced preadipocyte proliferation and impaired differentiation e inhibition of miR-33b enhanced lipid accumulation in differentiating adipocytes
- MIR33B: negative regulator of adipogenesis, despite being highly upregulated during the later stages of adipocyte differentiation.
- Truncated prelamin-A (LMNA): LMNA heterozygous splicing mutation --> loss of exon 11 results in a truncated pre lamin A - removal of Carboxyl terminal motif - interaction with other proteins - disrupted function
- Truncated prelamin-A (LMNA): can also result from ZMPSTE24 mutations - premature stop codon - no propper processing of lamin A - can also result from null mutations
- HMGA2: chromatin remodeling factor--> important role in the clonal-expansion phase of adipogenesis - may be able to control critical genes involved in cellular proliferation--> loss of HMGA2 impairs adipocyte differentiation
- HMGA2: overexpression of miR33B caused a significant reduction in HMGA2
- HMGA2: HMGA2 is induced during the clonal-expansion phase of adipogenesis but reduced following terminal differentiation
- WNT10B: upregulation will stimulate wnt signaling to down regulate adipogenesis
- PPARG: is down regulated following overexpression of miR33B
- CEBPA: is down regulated following overexpression of miR33B
- CEBPB: activated in early stages of adipogenesis --> activates transcription of PPARG and CEBPA by binding to promoter region in later stages of adipogenesis as are anti mitotic- promote terminal differentiation
- Osteoprotegerin (TNFRSF11B): anti-osteoclastogenic cytokine
- NAP1L1: removes acetylated histones providing an open structure of the chromatin
- TGFB2: lmna H222P mutation - modified interaction with TGFB2 - activation of Akt/mTOR signaling
- TGFB2: is elavated in EDMD
- Prelamin A (LMNA): mutated lamin A- impairements with emerin bidning - involved in its mislocalisation
- Prelamin A (LMNA): lmna mutation R527H/ farnesylated laminA = MADA - increased TGFB2
- [TGFB signaling]: overexpression = tissue fibrosis
- [TGFB signaling]: lmna null/ mutated = deregulation of TGFB/smad pathway
- Emerin (EMD): mis-localisation to the ER with lamin A mutations = no propper nuclear localisation
- Lamin A (LMNA): mutated lamin A- impairements with emerin bidning - involved in its mislocalisation
- Lamin A (LMNA): lmna mutation R527H/ farnesylated laminA = MADA - increased TGFB2
- Emerin (EMD): Q133H mutation showed no significant binding to f-actin
- Emerin (EMD): loss of emerin leads to dysregulation of myoD pathway
- PPARG: Novel F388L mutation is associated with a form of partial lipodystrophy
Literature for components:
- Prelamin-A (LMNA): PMID 24459210
- P21 (CDKN1A): PMID 11285237
- MIRLET7B: PMID 19324969
- JUNB: PMID 12370805
- NOTCH1: PMID 12960086
- LMNA: PMID 24459210
- Lamin A (LMNA): PMID 24459210
- SREBP1c (SREBF1): PMID 11929849
- MIR33B: PMID 26830228
- Prelamin-A (LMNA): PMID 11929849
- [SREBP Signaling]: PMID 8156598
- Truncated prelamin-A (LMNA): PMID 15317753
- [Notch signaling]: PMID 18371421
- WNT10B: PMID 19008118
- CEBPD: PMID 12006103
- CEBPB: PMID 12006103
- DICER1: PMID 19342379
- [PI3K-AKT-mTOR signaling]: PMID 25823658
- MAOB: PMID 20716577
- NAP1L1: PMID 11285237
- Cathepsin K (CTSK): PMID 25823658
- TGFB2: PMID 29693488
- [MAPK/ERK signaling]: PMID 17446932
- CDK4: PMID 16478798
- RB1: PMID 17227891
- Lamin A (LMNA): PMID 18847334
- RUNX2: PMID 19587107
- [TGFB signaling]: PMID 16115815
- Emerin (EMD): PMID 15328537
- PPARG: PMID 12453919
- SPP1: PMID 24123709
References:
- Mal A et al. (2001) A role for histone deacetylase HDAC1 in modulating the transcriptional activity of MyoD: inhibition of the myogenic program. EMBO J. PMID 11285237
- Price NL et al. (2016) SREBP-1c/MicroRNA 33b Genomic Loci Control Adipocyte Differentiation. Mol Cell Biol. PMID 26830228
- Bakay M et al. (2006) Nuclear envelope dystrophies show a transcriptional fingerprint suggesting disruption of Rb-MyoD pathways in muscle regeneration. Brain. PMID 16478798
- Markiewicz E et al. (2006) The inner nuclear membrane protein emerin regulates beta-catenin activity by restricting its accumulation in the nucleus. EMBO J. PMID 16858403
- De Boer J et al. (2004) Effects of Wnt signaling on proliferation and differentiation of human mesenchymal stem cells. Tissue Eng. PMID 15165456
- Luo YB et al. (2014) Normal and aberrant splicing of LMNA. J Med Genet. PMID 24459210
- Scaffidi P et al. (2008) Lamin A-dependent misregulation of adult stem cells associated with accelerated ageing. Nat Cell Biol. PMID 18311132
- Lloyd DJ et al. (2002) A novel interaction between lamin A and SREBP1: implications for partial lipodystrophy and other laminopathies. Hum Mol Genet. PMID 11929849
- Pratt AJ et al. (2009) The RNA-induced silencing complex: a versatile gene-silencing machine. J Biol Chem. PMID 19342379
- Guo L et al. (2015) Transcriptional regulation of adipocyte differentiation: a central role for CCAAT/enhancer-binding protein (C/EBP) β. J Biol Chem. PMID 25451943
- Peinado JR et al. (2011) Proteomic profiling of adipose tissue from Zmpste24-/- mice, a model of lipodystrophy and premature aging, reveals major changes in mitochondrial function and vimentin processing. Mol Cell Proteomics. PMID 21828285
- Brack AS et al. (2008) A temporal switch from notch to Wnt signaling in muscle stem cells is necessary for normal adult myogenesis. Cell Stem Cell. PMID 18371421
- Ho CY et al. (2013) Lamin A/C and emerin regulate MKL1-SRF activity by modulating actin dynamics. Nature. PMID 23644458
- Evangelisti C et al. (2015) Modulation of TGFbeta 2 levels by lamin A in U2-OS osteoblast-like cells: understanding the osteolytic process triggered by altered lamins. Oncotarget. PMID 25823658
- Wang X et al. (1994) SREBP-1, a membrane-bound transcription factor released by sterol-regulated proteolysis. Cell. PMID 8156598
- Ramji DP et al. (2002) CCAAT/enhancer-binding proteins: structure, function and regulation. Biochem J. PMID 12006103
- Sun T et al. (2009) MicroRNA let-7 regulates 3T3-L1 adipogenesis. Mol Endocrinol. PMID 19324969
- Maraldi NM et al. (2010) Laminopathies and A-type lamin-associated signalling pathways. Adv Enzyme Regul. PMID 19917303
- Lombardi ML et al. (2011) Keeping the LINC: the importance of nucleocytoskeletal coupling in intracellular force transmission and cellular function. Biochem Soc Trans. PMID 22103516
- Melcon G et al. (2006) Loss of emerin at the nuclear envelope disrupts the Rb1/E2F and MyoD pathways during muscle regeneration. Hum Mol Genet. PMID 16403804
- Muchir A et al. (2007) Activation of MAPK pathways links LMNA mutations to cardiomyopathy in Emery-Dreifuss muscular dystrophy. J Clin Invest. PMID 17446932
- Rivas D et al. (2009) Accelerated features of age-related bone loss in zmpste24 metalloproteinase-deficient mice. J Gerontol A Biol Sci Med Sci. PMID 19587107
- Dechat T et al. (2000) Lamina-associated polypeptide 2alpha binds intranuclear A-type lamins. J Cell Sci. PMID 10984438
- Ostlund C et al. (2001) Properties of lamin A mutants found in Emery-Dreifuss muscular dystrophy, cardiomyopathy and Dunnigan-type partial lipodystrophy. J Cell Sci. PMID 11792809
- Navarro CL et al. (2004) Lamin A and ZMPSTE24 (FACE-1) defects cause nuclear disorganization and identify restrictive dermopathy as a lethal neonatal laminopathy. Hum Mol Genet. PMID 15317753
- Lee KS et al. (2002) Both the Smad and p38 MAPK pathways play a crucial role in Runx2 expression following induction by transforming growth factor-beta and bone morphogenetic protein. Oncogene. PMID 12370805
- Chen, Q et al. (2014) An Osteopontin-Integrin Interaction Plays a Critical Role in Directing Adipogenesis and Osteogenesis by Mesenchymal Stem Cells Stem Cells. PMID 24123709
- Pekovic V et al. (2007) Nucleoplasmic LAP2alpha-lamin A complexes are required to maintain a proliferative state in human fibroblasts. J Cell Biol. PMID 17227891
- Hah J et al. (2019) Deciphering Nuclear Mechanobiology in Laminopathy. Cells. PMID 30862117
- Aberle H et al. (1997) beta-catenin is a target for the ubiquitin-proteasome pathway. EMBO J. PMID 9233789
- Hegele RA et al. (2002) PPARG F388L, a transactivation-deficient mutant, in familial partial lipodystrophy. Diabetes. PMID 12453919
- Van Berlo JH et al. (2005) A-type lamins are essential for TGF-beta1 induced PP2A to dephosphorylate transcription factors. Hum Mol Genet. PMID 16115815
- Voronkov A et al. (2013) Wnt/beta-catenin signaling and small molecule inhibitors. Curr Pharm Des. PMID 23016862
- Bernasconi P et al. (2018) Elevated TGF β2 serum levels in Emery-Dreifuss Muscular Dystrophy: Implications for myocyte and tenocyte differentiation and fibrogenic processes. Nucleus. PMID 29693488
- Sciaudone M et al. (2003) Notch 1 impairs osteoblastic cell differentiation. Endocrinology. PMID 12960086
- Lee B et al. (2017) Emerin suppresses Notch signaling by restricting the Notch intracellular domain to the nuclear membrane. Biochim Biophys Acta Mol Cell Res. PMID 27865926
- Akiyama T (2000) Wnt/beta-catenin signaling. Cytokine Growth Factor Rev. PMID 10959075
- Pekovic, V et al. (2007) Nucleoplasmic LAP2alpha-lamin A Complexes Are Required to Maintain a Proliferative State in Human Fibroblasts J Cell Biol. PMID 17227891
- Akter R et al. (2009) Effect of lamin A/C knockdown on osteoblast differentiation and function. J Bone Miner Res. PMID 18847334
- Lammerding J et al. (2004) Lamin A/C deficiency causes defective nuclear mechanics and mechanotransduction. J Clin Invest. PMID 14755334
- Hirano H et al. (2011) Sensing actin dynamics: structural basis for G-actin-sensitive nuclear import of MAL. Biochem Biophys Res Commun. PMID 21964294
- Martínez-Balbás MA et al. (2000) Regulation of E2F1 activity by acetylation. EMBO J. PMID 10675335
- Holaska JM et al. (2004) Emerin caps the pointed end of actin filaments: evidence for an actin cortical network at the nuclear inner membrane. PLoS Biol. PMID 15328537
- Menazza S et al. (2010) Oxidative stress by monoamine oxidases is causally involved in myofiber damage in muscular dystrophy. Hum Mol Genet. PMID 20716577
- Christodoulides C et al. (2009) Adipogenesis and WNT signalling. Trends Endocrinol Metab. PMID 19008118